EC 1.1.3.10: pyranose oxidase (BRENDA) (part 9 of 10)
Reaction: D-glucose + O2 = 2-dehydro-D-glucose + H2O2

Variants (continued):
- T169G (the mutant exhibits reduced D-glucose conversion and D-galactose conversion activities); Trametes ochracea [Tan 2014]
- T169G (the mutant shows decreased catalytic efficiency for D-glucose and D-galactose compared to the wild type enzyme); Trametes ochracea [Pitsawong 2010]
- T169G/E542K/V546C (mutant, analysis of kinetic parameters and thermal stability); Trametes ochracea [Spadiut 2009a]
- T169N (mutant, analysis of kinetic parameters); Trametes ochracea [Salaheddin 2009]
- T169N (site-directed mutagenesis); Trametes ochracea [Wongnate 2013]
- T169N (the FAD content of the mutant enzyme is similar to the wild type enzyme); Trametes ochracea [Tan 2010]
- T169N (the mutant shows decreased catalytic efficiency for D-glucose and increased catalytic efficiency for D-galactose compared to the wild type enzyme); Trametes ochracea [Pitsawong 2010]
- T169S (mutant, analysis of kinetic parameters); Trametes ochracea [Salaheddin 2009]
- T169S (site-directed mutagenesis); Trametes ochracea [Wongnate 2013]
- T169S (the FAD content of the mutant enzyme is similar to the wild type enzyme); Trametes ochracea [Tan 2010]
- T169S (the mutant shows increased kcat and Km values for D-glucose and D-galactose compared to the wild type enzyme); Trametes ochracea [Pitsawong 2010]
- T196G/V546C (the mutant exhibits reduced D-glucose conversion and D-galactose conversion activities); Trametes ochracea [Tan 2014]
- V546C (mutant, analysis of kinetic parameters); Trametes ochracea [Salaheddin 2009]
- V546C (the mutant exhibits reduced D-glucose and D-galactose conversion activities); Trametes ochracea [Tan 2014]
- V546C (the mutant is characterized by elevated kcat values for both sugar substrates D-glucose and D-galactose, which is accompanied by elevated KM values); Trametes ochracea [Spadiut 2010b]
- V546C/E542K (mutant, analysis of kinetic parameters); Trametes ochracea [Spadiut 2009c]
- V546C/T169G (mutant, analysis of kinetic parameters); Trametes ochracea [Spadiut 2009c]
- V546C/T169G/L537W (mutant, analysis of kinetic parameters); Trametes ochracea [Spadiut 2009c]
- V546C/T169N (mutant, analysis of kinetic parameters); Trametes ochracea [Salaheddin 2009]
- V546G (mutant, analysis of kinetic parameters); Trametes ochracea [Salaheddin 2009]
- V546G/T169G (mutant, analysis of kinetic parameters); Trametes ochracea [Salaheddin 2009]
- V546P (mutant, analysis of kinetic parameters); Trametes ochracea [Salaheddin 2009]
- V546P/T169G (mutant, analysis of kinetic parameters); Trametes ochracea [Salaheddin 2009]
- Y456W (the turnover number for the electron donor/acceptor substrate pair D-galactose/O2 is comparable to that of the wild type enzyme); Trametes ochracea [Spadiut 2010a]

Subunits:
- ? * 70000, SDS-PAGE; Phanerodontia chrysosporium [Volc 1988]
- x * 65000, SDS-PAGE; Aspergillus nidulans, Aspergillus oryzae, Trametes ochracea [Pisanelli 2012, Brugger 2014, Abrera 2020]
- x * 70000, SDS-PAGE; Phanerodontia chrysosporium [de Koker 2004]
- heterotetramer (2 * 70000 + 2 * 77000, SDS-PAGE, electron microscopy); Phlebiopsis gigantea [Schaefer 1996]
- homotetramer; Trametes ochracea [Spadiut 2010b, Wongnate 2011, Wongnate 2013, Tan 2011, Taniguchi 2012, Halada 2016]
- homotetramer (2 * 000, SDS-PAGE); Trametes ochracea [Spadiut 2010a]
- homotetramer (4 * 68000, calculated from amino acid sequence); Trametes ochracea [Lugsanangarm 2015]
- homotetramer (4 * 71000, SDS-PAGE); Irpex lacteus [Ai 2014]
- homotetramer (X-ray crystallograhy); Trametes ochracea [Tan 2010]
- homotetramer (suggested by observed molecular weight); Phanerodontia chrysosporium [Pisanelli 2009]
- homotetramer (x-ray crystallography); Phanerodontia chrysosporium [Hassan 2013]
- monomer (1 * 58500, calculated from amino acid sequence); Pseudarthrobacter siccitolerans [Mendesa 2016]
- monomer (1 * 66000, SDS-PAGE); Pseudarthrobacter siccitolerans [Mendesa 2016]
- tetramer; Basidiomycota, Aspergillus parasiticus, Phanerodontia chrysosporium, Phlebiopsis gigantea [Machida 1984, Giffhorn 2000]
- tetramer (4 * 62000, SDS-PAGE); Tricholoma matsutake [Takakura 2003]
- tetramer (4 * 65000); Trametes versicolor [Giffhorn 2000]
- tetramer (4 * 65000, SDS-PAGE); Phanerodontia chrysosporium [Artolozaga 1997]
- tetramer (4 * 65000, SDS-PAGE, corroborated by electron microscopy studies); Trametes ochracea [Leitner 2001]
- tetramer (4 * 68000, SDS-PAGE); Trametes versicolor [Machida 1984]
- tetramer (4 * 69000, SDS-PAGE); Basidiomycota [Izumi 1990a]
- tetramer (4 * 76000, SDS-PAGE); Phlebiopsis gigantea [Danneel 1993]

Molecular weight:
- the high value of 300000 may be overestimated, presumably due to glycosylation; Basidiomycota [Giffhorn 2000]
- 220000 Da (gel filtration); Trametes versicolor [Machida 1984]
- 250000 Da (PAGE under non-dissociating conditions); Phanerodontia chrysosporium [Artolozaga 1997]
- 250000 Da (gel filtration); Tricholoma matsutake [Takakura 2003]
- 262000 Da (gel filtration); Trametes ochracea [Leitner 2001]
- 266000 Da (gel filtration); Irpex lacteus [Ai 2014]
- 270000 Da; Trametes ochracea [Kujawa 2006, Wongnate 2011, Wongnate 2013, Tan 2011, Taniguchi 2012]
- 270000 Da (equilibrium ultracentrifugation); Trametes ochracea [Leitner 2001]
- 270000 Da (gel filtration); Trametes ochracea [Spadiut 2010a, Halada 2016]
- 273700 Da (calculation on the basis of the Stoke's radius and sedimentation coefficient); Phlebiopsis gigantea [Schaefer 1996]
- 278000 Da (electron microscopy); Trametes ochracea [Leitner 2001]
- 280000 Da (gel filtration); Phlebiopsis gigantea [Schaefer 1996]
- 290000 Da (recombinant enzyme); Trametes versicolor [Giffhorn 2000]
- 300000 Da (gel filtration); Basidiomycota [Izumi 1990a]
- 305000 Da (native gradient gel electrophoresis); Phlebiopsis gigantea [Schaefer 1996]
- 322800 Da (determined on the basis of its Stokes radius and sedimentation coefficient, dynamic light-scattering experiments, gradient-gel electrophoresis and cross-linking studies); Phlebiopsis gigantea [Danneel 1993]
- 323600 Da (electron microscopy); Phlebiopsis gigantea [Schaefer 1996]
- 58500 Da; Pseudarthrobacter siccitolerans [Mendesa 2016]
- 62000 Da (4 * 62000, SDS-PAGE); Tricholoma matsutake [Takakura 2003]
- 63600 Da (gel filtration); Pseudarthrobacter siccitolerans [Mendesa 2016]
- 65000 Da (4 * 65000); Trametes versicolor [Giffhorn 2000]
- 65000 Da (4 * 65000, SDS-PAGE); Phanerodontia chrysosporium [Artolozaga 1997]
- 65000 Da (4 * 65000, SDS-PAGE, corroborated by electron microscopy studies); Trametes ochracea [Leitner 2001]
- 65000 Da (one subunit of recombinant expressed protein); Phanerodontia chrysosporium [Pisanelli 2009]
- 65000 Da (x * 65000, SDS-PAGE); Aspergillus nidulans, Aspergillus oryzae, Trametes ochracea [Pisanelli 2012, Brugger 2014]
- 66000 Da (1 * 66000, SDS-PAGE); Pseudarthrobacter siccitolerans [Mendesa 2016]
- 68000 Da; Trametes ochracea [Lugsanangarm 2015]
- 68000 Da (4 * 68000, SDS-PAGE); Trametes versicolor [Machida 1984]
- 68000 Da (gel filtration); Lyophyllum shimeji [Salaheddin 2010]
- 68490 Da (calculated from amino acid sequence); Lyophyllum shimeji [Salaheddin 2010]
- 69000 Da (4 * 69000, SDS-PAGE); Basidiomycota [Izumi 1990a]
- 70000 Da (2 * 70000 + 2 * 77000, SDS-PAGE, electron microscopy); Phlebiopsis gigantea [Schaefer 1996]
- 70000 Da (? * 70000, SDS-PAGE); Phanerodontia chrysosporium [Volc 1988]
- 70000 Da (x * 70000, SDS-PAGE); Phanerodontia chrysosporium [de Koker 2004]
- 71000 Da; Irpex lacteus [Ai 2014]
- 72000 Da (predicted from amino acid sequence, open reading frame of 1962 base pairs encoding a 653 amino acid polypeptide); Gloeophyllum trabeum [Dietrich 2009]
- 76000 Da (4 * 76000, SDS-PAGE); Phlebiopsis gigantea [Danneel 1993]
- 77000 Da (2 * 70000 + 2 * 77000, SDS-PAGE, electron microscopy); Phlebiopsis gigantea [Schaefer 1996]

pH optimum:
- 10.5 (activity assay at); Trametes ochracea [Tasca 2007]
- 4 (electron acceptor: 2,6-dimethyl-1,4-benzoquinone); Trametes ochracea [Leitner 2001]
- 4.5 (electron acceptor: 2,6-dichloroindophenol); Trametes ochracea [Leitner 2001]
- 5; Trametes versicolor [Karmali 2010]
- 5 (activity assay at); Trametes ochracea [Sukyai 2008]
- 5-6 (mutant enzyme E540K); Phlebiopsis gigantea [Bastian 2005]
- 5-7.5 (in 100 mM potassium phosphate); Phlebiopsis gigantea [Schaefer 1996]
- 5-8 (in 100 mM sodium phosphate); Phlebiopsis gigantea [Schaefer 1996]
- 5.5 (mutant K312E); Trametes sp. [Li 2018]
- 5.5-6.5; Trametes ochracea [Decamps 2012]
- 5.5-6.5 (electron acceptor: oxygen or 1,4-benzoquinone); Trametes ochracea [Leitner 2001]
- 5.5-8; Basidiomycota [Izumi 1990a]
- 6 (alpha-glucosidase/pyranose oxidase biosensor); Coriolus sp. [Odaci 2010]
- 6 (mutant enzyme K312E with a C-terminal His6-tag); Phlebiopsis gigantea [Bastian 2005]
- 6 (mutants E359K, K312E/E539K, T166A/E539K); Trametes sp. [Li 2018]
- 6-6.5; Phlebiopsis gigantea [Danneel 1993]
- 6-8; Polyporus obtusus [Janssen 1975, Ruelius 1968]
- 6-8 (electron acceptor: tetrachloro-1,4-benzoquinone); Trametes ochracea [Leitner 2001]
- 6.2; Trametes versicolor [Machida 1984]
- 6.5; Irpex lacteus, Pseudarthrobacter siccitolerans [Ai 2014, Mendesa 2016]
- 6.5 (assay at); Aspergillus nidulans, Aspergillus oryzae [Pisanelli 2012]
- 6.5 (wiild-type); Trametes sp. [Li 2018]
- 7; Trametes ochracea [Prongjit 2013]
- 7 (assay at); Trametes ochracea [Wongnate 2011, Wongnate 2013, Taniguchi 2012]
- 7 (substrate D-glucose, produced in 2.2 l stirred tank reactor); Trametes versicolor [Pazarlioglu 2009]
- 7-7.5 (free enzyme); Coriolus sp. [Odaci 2010]
- 7.5; Phanerodontia chrysosporium [Volc 1988, Eriksson 1986]
- 7.5 (native enzyme); Phanerodontia chrysosporium [Olsson 1991]
- 7.5-8; Tricholoma matsutake [Takakura 2003]
- 8 (immobilized enzyme); Phanerodontia chrysosporium [Olsson 1991]
- 8-8.5; Phanerodontia chrysosporium [Artolozaga 1997]

pH range:
- flavin oxidation occurs via different pathways depending on the pH of the environment. At pH values lower than 8.0, the reduced enzyme reacts with O2 to form a C4a-hydroperoxyflavin intermediate, leading to elimination of H2O2. At pH 8.0 and higher, the majority of the reduced enzyme reacts with O2 via a pathway that does not allow detection of the C4a-hydroperoxyflavin, and flavin oxidation occurs with decreased rate constants upon the rise in pH. The switching between the two modes of enzyme oxidation is controlled by protonation of a group which has a pKa of 7.6, stopped-flow spectrophotometry, overview. The protonation of the group which controls the mode of flavin oxidation cannot be rapidly equilibrated with outside solvent. Using a double-mixing stopped-flow experiment, a rate constant for proton dissociation from the reaction site is determined to be 21.0 s-1; Trametes ochracea [Prongjit 2013]
- 5-10 (activity range); Trametes ochracea [Prongjit 2013]
- 5-9; Phanerodontia chrysosporium [Artolozaga 1997]
- 5-9 (at pH 5.0 in citrate buffer and pH 9.0 in glycine-NaOH buffer, the enzyme displays about 60% of its maximum activity. The activity begins to decline dramatically below pH 5.0 and above pH 9.0); Irpex lacteus [Ai 2014]
- 5.5-11 (pH 5.5: about 40% of maximal activity, pH 11: about 40% of maximal activity); Tricholoma matsutake [Takakura 2003]
- 5.5-8.5 (substrate D-glucose, measuring oxygen consumption (computer-interfaced Oxy-32 oxygen-monitoring system), 30°C, varying concentrations of both D-glucose and oxygen. Ping-pong kinetic mechanism at pH values below 7.0 and an ordered mechanism at pH above 7.0); Trametes ochracea [Rungsrisuriyachai 2009]
- 6-8.5; Phanerodontia chrysosporium [Eriksson 1986]
- 6.5-8 (at pH 8.0, the enzyme still retains 45% of its maximal activity observed at pH 6.5); Pseudarthrobacter siccitolerans [Mendesa 2016]
- 8-11 (optimal buffer combination for the pyranose 2-oxidase systems determined); Trametes ochracea [Tasca 2007]

Temperature optimum:
- 25 °C (assay at); Trametes ochracea [Wongnate 2011, Wongnate 2013]
- 30 °C (activity assay at); Trametes ochracea [Sukyai 2008]
- 30 °C (assay at); Aspergillus nidulans, Aspergillus oryzae, Trametes ochracea [Pisanelli 2012, Decamps 2012]
- 35 °C (alpha-glucosidase/pyranose oxidase biosensor); Coriolus sp. [Odaci 2010]
- 37 °C; Pseudarthrobacter siccitolerans [Mendesa 2016]
- 37 °C (substrate D-glucose, produced in 2.2 l stirred tank reactor); Trametes versicolor [Pazarlioglu 2009]
- 43 °C (both native and immobilized enzyme); Phanerodontia chrysosporium [Olsson 1991]
- 45 °C (wild-type enzyme); Phlebiopsis gigantea [Bastian 2005]
- 50 °C; Trametes versicolor, Tricholoma matsutake [Machida 1984, Takakura 2003]
- 50 °C (mutant enzyme K312E with a C-terminal His6-tag); Phlebiopsis gigantea [Bastian 2005]
- 50 °C (wild-type and mutants K312E, T166A/E539K); Trametes sp. [Li 2018]
- 55 °C; Trametes versicolor, Irpex lacteus [Karmali 2010, Ai 2014]
- 55 °C (in 100 mM Tris, pH 8); Phanerodontia chrysosporium [Artolozaga 1997]
- 60 °C; Basidiomycota [Izumi 1990a]
- 60 °C (mutant E359K, K312E/E539K); Trametes sp. [Li 2018]
- 65 °C; Phlebiopsis gigantea [Schaefer 1996]

Temperature range:
- 30-53 °C (30°C: about 60% of maximal activity, 58°C: about 75% of maximal activity); Phlebiopsis gigantea [Bastian 2005]
- 30-58 °C (30°C: about 60% of maximal, 58°C: about 70% of maximal activity, mutant enzyme K312E with a C-terminal His6-tag); Phlebiopsis gigantea [Bastian 2005]
- 30-65 °C (the enzyme shows less than half of its maximum activity at 30°C and 65°C, respectively); Irpex lacteus [Ai 2014]
- 30-70 °C (30°C: about 65% of maximal activity, 70°C: about 35% of maximal activity); Tricholoma matsutake [Takakura 2003]
- 34-40 °C (more than 50% activity between 34 and 40°C); Pseudarthrobacter siccitolerans [Mendesa 2016]

pI:
- 4.9 (three isoforms are observed at pI of 5.0, 5.05 and 5.15, isoelectric focusing); Phanerodontia chrysosporium [de Koker 2004]
- 5 (three isoforms are observed at pI of 5.0, 5.05 and 5.15, isoelectric focusing); Phanerodontia chrysosporium [de Koker 2004]

pH stability:
- stability of soluble and immobilized enzymes examined by incubating samples at 30°C for 7 days in citrate-phosphate buffer ranging from pH 4 to 8, similar stability obtained in free or immobilized form; Trametes ochracea [Sukyai 2008]
- 1-2 (pH 7.0, 30 min, wild-type enzyme loses about 75% of its activity, mutant enzyme K312E with a C-terminal His6-tag loses about 70% of its activity and mutant enzyme E540K loses about 10% of its activity); Phlebiopsis gigantea [Bastian 2005]
- 10 (pH 7.0, 30 min, wild-type enzyme loses about 20% of its activity, mutant enzyme K312E with a C-terminal His6-tag and mutant enzyme E540K are stable); Phlebiopsis gigantea [Bastian 2005]
- 11 (78% of its initial activity remains on incubation for 30 min at 50°C, glycine-NaOH buffer); Basidiomycota [Izumi 1990a]
- 11 (pH 7.0, 30 min, wild-type enzyme loses about 40% of its activity, mutant enzyme K312E with a C-terminal His6-tag loses about 10% of its activity, mutant enzyme E540K is stable); Phlebiopsis gigantea [Bastian 2005]
- 3 (half-life: 13 days); Trametes ochracea [Leitner 2001]
- 3-11 (almost no activity loss occurs in the pH range 5.0-11.0 on incubation for 24 h at 25°C. Nearly half and 80% of its initial activity remains at pH 3.0 and 3.5, respectively); Irpex lacteus [Ai 2014]
- 3.5 (half-life: 52 days); Trametes ochracea [Leitner 2001]
- 4 (67% of its initial activity remains, citrate buffer); Basidiomycota [Izumi 1990a]
- 4 (half-life: 130 days); Trametes ochracea [Leitner 2001]
- 4-4.5 (50 mM acetate, the enzyme is relatively stable); Phanerodontia chrysosporium [Artolozaga 1997]
- 4-9; Polyporus obtusus [Janssen 1975, Ruelius 1968]
- 4.5 (37°C, 30 min, 60% loss of activity); Tricholoma matsutake [Takakura 2003]
- 4.5 (half-life: 350 days); Trametes ochracea [Leitner 2001]
- 5-7 (extremely stable, half-life more than 500 days); Trametes ochracea [Leitner 2001]
- 5-7.4 (when kept at 50°C for 30 min); Trametes versicolor [Machida 1984]
- 5.5 (37°C, 30 min, about 15% loss of activity); Tricholoma matsutake [Takakura 2003]
- 5.5-9 (no loss of activity on incubation for 30 min at 50°C); Basidiomycota [Izumi 1990a]
- 6 (2-(N-morpholino)ethane sulfonic acid, the enzyme is relatively stable); Phanerodontia chrysosporium [Artolozaga 1997]
- 6 (30 min, 30 min, wild-type enzyme and mutant enzyme E540K are stable, mutant enzyme K312E with a C-terminal His6-tag loses about 10% of its activity); Phlebiopsis gigantea [Bastian 2005]
- 6-7 (bisTris, the enzyme is relatively stable); Phanerodontia chrysosporium [Artolozaga 1997]
- 7-11 (37°C, 30 min, stable); Tricholoma matsutake [Takakura 2003]
- 7-9 (30 min, wild-type enzyme, mutant enzyme K312E with a C-terminal His6-tag and mutant enzyme E540K are stable); Phlebiopsis gigantea [Bastian 2005]
- 8 (4-(2-hydroxyethyl)-1-piperazine-ethanesulfonic acid, the enzyme is relatively stable); Phanerodontia chrysosporium [Artolozaga 1997]
- 8 (optimal stability, 50 mM Tris-HCl, triethanolamine and imidazole, more than 95% of the residual activity remains after 36 days); Phanerodontia chrysosporium [Artolozaga 1997]

Thermal stability:
- mutant L537G/E542K, L537G/E542R, L537W/E542K and L537W/E542R show more complex melting curves, increased half-life compared to wild-type; Trametes ochracea [Spadiut 2009b]
- thermal inactivation of free and immobilized enzyme activity investigated at 40, 50, 60 and 70°C in 50 mM phosphate buffer at pH 6.0 over 7 days, stability of immobilized enzyme shown to be significantly higher at 60°C, no stabilizing effect observed at 70°C; Trametes ochracea [Sukyai 2008]
- 30 °C (30 min, stable); Tricholoma matsutake [Takakura 2003]
- 4 °C (under dry and wet storage conditions stable at 4°C, under dry storage conditions retainment of 100% of original activity after 2 days and of about 90% after one week, storage in working buffer solutions decreases activity by about 10% after one day and by more than 50% after one week); Trametes ochracea [Tasca 2007]
- 40 °C (pH 7.0, 30 min, wild-type enzyme, mutant enzyme K312E with a C-terminal His6-tag and mutant enzyme E540K are stable); Phlebiopsis gigantea [Bastian 2005]
- 40-43 °C (the enzyme shows a melting temperature of 43°C and a half-life at 40°C of 25 min); Pseudarthrobacter siccitolerans [Mendesa 2016]
- 40-55 °C (the melting temperature is 54.9°C, half-life time of activity is 0.12 min at 50°C and pH 6.5, half-life time of activity is 60 h at 40°C and pH 6.5/8.0 and 43 min at 40°C and pH 4.0); Lyophyllum shimeji [Salaheddin 2010]
- 50 °C (30 min, about 5% loss of activity); Tricholoma matsutake [Takakura 2003]
- 50 °C (not stable above); Basidiomycota [Izumi 1990a]
- 50 °C (pH 7.0, 30 min, wild-type enzyme loses about 40% of its activity, mutant enzyme K312E with a C-terminal His6-tag and mutant enzyme E540K are stable); Phlebiopsis gigantea [Bastian 2005]
- 55 °C (30 min, about 40% loss of activity); Tricholoma matsutake [Takakura 2003]
- 55 °C (pH 7.0, 30 min, wild-type enzyme loses 95% of its activity, mutant enzyme K312E with a C-treminal His6-tag and mutant enzyme E540K lose about 10% of its activity); Phlebiopsis gigantea [Bastian 2005]
- 60 °C; Basidiomycota [Machida 1984]
- 60 °C (30 min, about 45% loss of activity); Tricholoma matsutake [Takakura 2003]
- 60 °C (88% of its activity remains); Basidiomycota [Izumi 1990a]
- 60 °C (90% of its activity remains after 30 min); Trametes versicolor [Machida 1984]
- 60 °C (T169G/E542K/V546C mutant, half life is increased 76fold compared to wild-type); Trametes ochracea [Spadiut 2009a]
- 60 °C (not stable above); Phanerodontia chrysosporium [Eriksson 1986]
- 60 °C (pH 7.0, 30 min, wild-type enzyme completely loses its activity, mutant enzyme K312E with a C-terminal His6-tag loses about 40% of its activity and mutant enzyme E540K loses about 10% of its activity); Phlebiopsis gigantea [Bastian 2005]
- 60-70 °C (the half life of the wild type enzyme at 60°C and 70°C is 12 min and 0.07 min, respectively. The melting temperature of the wild type enzyme is at 63.5°C); Trametes ochracea [Spadiut 2010a]
- 60-70 °C (the wild type enzyme shows a half life of 10 min at 60°C and of less than 1 min at 70°C); Trametes ochracea [Spadiut 2010b]
- 60-80 °C (the enzyme remains stable up to 60°C. At 70°C, more than half of its initial activity is retained after 30 min of incubation in phosphate buffer, pH 6.5. At 80°C, it is totally inactivated within 30 min); Irpex lacteus [Ai 2014]
- 60.7 °C (melting temperature of wild-type); Trametes ochracea [Spadiut 2009b]
- 65 °C (30 min, about 60% loss of activity); Tricholoma matsutake [Takakura 2003]
- 69 °C (melting temperature of mutant L547W, increased half-life compared to wild-type); Trametes ochracea [Spadiut 2009b]
- 70 °C; Basidiomycota [Machida 1984]
- 70 °C (30 min, about 65% loss of activity); Tricholoma matsutake [Takakura 2003]
- 70 °C (60% of its initial activity remains); Basidiomycota [Izumi 1990a]
- 70 °C (T169G/E542K/V546C mutant, half life is increased 350fold compared to wild-type); Trametes ochracea [Spadiut 2009a]
- 70 °C (not stable above); Trametes versicolor [Machida 1984]
- 71.1 °C (melting temperature of mutant L547G, increased half-life compared to wild-type); Trametes ochracea [Spadiut 2009b]
- 74.2 °C (melting temperature of mutant E542K, increased half-life compared to wild-type); Trametes ochracea [Spadiut 2009b]
- 74.3 °C (melting temperature of mutant E542R, increased half-life compared to wild-type); Trametes ochracea [Spadiut 2009b]
- 80 °C (complete inactivation after 15 min); Phanerodontia chrysosporium [Volc 1988, Eriksson 1986]

References:
[Izumi 1990a] Izumi, Y.; Furuya, Y.; Yamada, H. Purification and properties of pyranose oxidase from Basidiomycetous fungus No. 52 (1990), Agric. Biol. Chem., 54, 1393-1399.
[Volc 1988] Volc, J.; Eriksson, K.E. Pyranose 2-oxidase from Phanerochaete chrysosporium (1988), Methods Enzymol., 161, 316-322.
[Eriksson 1986] Eriksson, K.E.; Pettersson, B.; Volc, J.; Musilik, V. Formation and partial characterization of glucose-2-oxidase, a H2O2 producing enzyme in Phanerochaete chrysosporium (1986), Appl. Microbiol. Biotechnol., 23, 257-262.
[Machida 1984] Machida, Y.; Nakanishi, T. Purification and properties of pyranose oxidase from Coriolus versicolor (1984), Agric. Biol. Chem., 48, 2463-2470.
[Janssen 1975] Janssen, F.W.; Ruelius, H.W. Pyranose oxidase from Polyporus obtusus (1975), Methods Enzymol., 41B, 170-173.
[Ruelius 1968] Ruelius, H.W.; Kerwin, R.M.; Janssen, F.W. Carbohydrate oxidase, a novel enzyme from Polyporus obtusus. I. Isolation and purification (1968), Biochim. Biophys. Acta, 167, 493-500.
[Danneel 1993] Danneel, H.J.; Rossner, E.; Zeeck, A.; Giffhorn, F. Purification and characterization of a pyranose oxidase from the basidiomycete Peniophora gigantea and chemical analyses of its reaction products (1993), Eur. J. Biochem., 214, 795-802.
[Artolozaga 1997] Artolozaga, M.J.; Kubatova, E.; Volc, J.; Kalisz, H.M. Pyranose 2-oxidase from Phanerochaete chrysosporium - further biochemical characterization (1997), Appl. Microbiol. Biotechnol., 47, 508-514.
[Giffhorn 2000] Giffhorn, F. Fungal pyranose oxidases: occurrence, properties and biotechnical applications in carbohydrate chemistry (2000), Appl. Microbiol. Biotechnol., 54, 727-740.
[Schaefer 1996] Schaefer, A.; Bieg, S.; Huwig, A.; Kohring, G.W.; Giffhorn, F. Purification by immunoaffinity chromatography, characterization, and structural analysis of a thermostable pyranose oxidase from the white rot fungus Phlebiopsis gigantea (1996), Appl. Environ. Microbiol., 62, 2586-2592.
[Leitner 2001] Leitner, C.; Volc, J.; Haltrich, D. Purification and characterization of pyranose oxidase from the white rot fungus Trametes multicolor (2001), Appl. Environ. Microbiol., 67, 3636-3644.
[de Koker 2004] de Koker, T.H.; Mozuch, M.D.; Cullen, D.; Gaskell, J.; Kersten, P.J. Isolation and purification of pyranose 2-oxidase from and characterization of gene structure and regulation (2004), Appl. Environ. Microbiol., 70, 5794-5800.
[Bastian 2005] Bastian, S.; Rekowski, M.J.; Witte, K.; Heckmann-Pohl, D.M.; Giffhorn, F. Engineering of pyranose 2-oxidase from Peniophora gigantea towards improved thermostability and catalytic efficiency (2005), Appl. Microbiol. Biotechnol., 67, 654-663.
[Takakura 2003] Takakura, Y.; Kuwata, S. Purification, characterization, and molecular cloning of a pyranose oxidase from the fruit body of the basidiomycete,Tricholoma matsutake (2003), Biosci. Biotechnol. Biochem., 67, 2598-2607.
[Kujawa 2006] Kujawa, M.; Ebner, H.; Leitner, C.; Hallberg, B.M.; Prongjit, M.; Sucharitakul, J.; Ludwig, R.; Rudsander, U.; Peterbauer, C.; Chaiyen, P.; Haltrich, D.; Divne, C. Structural basis for substrate binding and regioselective oxidation of monosaccharides at C3 by pyranose 2-oxidase (2006), J. Biol. Chem., 281, 35104-35115.
[Tasca 2007] Tasca, F.; Timur, S.; Ludwig, R.; Haltrich, D.; Volc, J.; Antiochia, R.; Gorton, L. Amperometric biosensors for detection of sugars based on the electrical wiring of different pyranose oxidases and pyranose dehydrogenases with osmium redox polymer on graphite electrodes (2007), Electroanalysis, 19, 294-302.
[Sukyai 2008] Sukyai, P.; Rezic, T.; Lorenz, C.; Mueangtoom, K.; Lorenz, W.; Haltrich, D.; Ludwig, R. Comparing soluble and co-immobilized catalysts for 2-ketoaldose production by pyranose 2-oxidase and auxiliary enzymes (2008), J. Biotechnol., 135, 281-290.
[Rungsrisuriyachai 2009] Rungsrisuriyachai, K.; Gadda, G. A pH switch affects the steady-state kinetic mechanism of pyranose 2-oxidase from Trametes ochracea (2009), Arch. Biochem. Biophys., 483, 10-15.
[Spadiut 2009a] Spadiut, O.; Radakovits, K.; Pisanelli, I.; Salaheddin, C.; Yamabhai, M.; Tan, T.C.; Divne, C.; Haltrich, D. A thermostable triple mutant of pyranose 2-oxidase from Trametes multicolor with improved properties for biotechnological applications (2009), Biotechnol. J., 4, 525-534.
[Salaheddin 2009] Salaheddin, C.; Spadiut, O.; Ludwig, R.; Tan, T.C.; Divne, C.; Haltrich, D.; Peterbauer, C. Probing active-site residues of pyranose 2-oxidase from Trametes multicolor by semi-rational protein design (2009), Biotechnol. J., 4, 535-543.
[Dietrich 2009] Dietrich, D.; Crooks, C. Gene cloning and heterologous expression of pyranose 2-oxidase from the brown-rot fungus, Gloeophyllum trabeum (2009), Biotechnol. Lett., 31, 1223-1228.
[Spadiut 2009b] Spadiut, O.; Leitner, C.; Salaheddin, C.; Varga, B.; Vertessy, B.G.; Tan, T.C.; Divne, C.; Haltrich, D. Improving thermostability and catalytic activity of pyranose 2-oxidase from Trametes multicolor by rational and semi-rational design (2009), FEBS J., 276, 776-792.
[Spadiut 2009c] Spadiut, O.; Pisanelli, I.; Maischberger, T.; Peterbauer, C.; Gorton, L.; Chaiyen, P.; Haltrich, D. Engineering of pyranose 2-oxidase: improvement for biofuel cell and food applications through semi-rational protein design (2009), J. Biotechnol., 139, 250-257.
[Pisanelli 2009] Pisanelli, I.; Kujawa, M.; Spadiut, O.; Kittl, R.; Halada, P.; Volc, J.; Mozuch, M.D.; Kersten, P.; Haltrich, D.; Peterbauer, C. Pyranose 2-oxidase from Phanerochaete chrysosporium--expression in E. coli and biochemical characterization (2009), J. Biotechnol., 142, 97-106.
[Pazarlioglu 2009] Pazarlioglu, N.K.; Akkaya, A.; Tahsinsoy, D. Pyranose 2-oxidase (P2O): production from trametes versicolor in stirred tank reactor and its partial characterization (2009), Prep. Biochem. Biotechnol., 39, 32-45.
[Karmali 2010] Karmali, A.; Coelho, J. Bioconversion of D-glucose into D-glucosone by glucose 2-oxidase from Coriolus versicolor at moderate pressures (2010), Appl. Biochem. Biotechnol., 163, 906-917.
[Odaci 2010] Odaci, D.; Telefoncu, A.; Timur, S. Maltose biosensing based on co-immobilization of alpha-glucosidase and pyranose oxidase (2010), Bioelectrochemistry, 79, 108-113.
[Spadiut 2010a] Spadiut, O.; Tan, T.C.; Pisanelli, I.; Haltrich, D.; Divne, C. Importance of the gating segment in the substrate-recognition loop of pyranose 2-oxidase (2010), FEBS J., 277, 2892-2909.
[Spadiut 2010b] Spadiut, O.; Nguyen, T.T.; Haltrich, D. Thermostable variants of pyranose 2-oxidase showing altered substrate selectivity for glucose and galactose (2010), J. Agric. Food Chem., 58, 3465-3471.
[Pitsawong 2010] Pitsawong, W.; Sucharitakul, J.; Prongjit, M.; Tan, T.C.; Spadiut, O.; Haltrich, D.; Divne, C.; Chaiyen, P. A conserved active-site threonine is important for both sugar and flavin oxidations of pyranose 2-oxidase (2010), J. Biol. Chem., 285, 9697-9705.
[Tan 2010] Tan, T.C.; Pitsawong, W.; Wongnate, T.; Spadiut, O.; Haltrich, D.; Chaiyen, P.; Divne, C. H-bonding and positive charge at the N5/O4 locus are critical for covalent flavin attachment in trametes pyranose 2-oxidase (2010), J. Mol. Biol., 402, 578-594.
[Salaheddin 2010] Salaheddin, C.; Takakura, Y.; Tsunashima, M.; Stranzinger, B.; Spadiut, O.; Yamabhai, M.; Peterbauer, C.K.; Haltrich, D. Characterisation of recombinant pyranose oxidase from the cultivated mycorrhizal basidiomycete Lyophyllum shimeji (hon-shimeji) (2010), Microb. Cell Fact., 9, 57.
[Pisanelli 2012] Pisanelli, I.; Wuehrer, P.; Reyes-Dominguez, Y.; Spadiut, O.; Haltrich, D.; Peterbauer, C. Heterologous expression and biochemical characterization of novel pyranose 2-oxidases from the ascomycetes Aspergillus nidulans and Aspergillus oryzae (2012), Appl. Microbiol. Biotechnol., 93, 1157-1166.
[Prongjit 2013] Prongjit, M.; Sucharitakul, J.; Palfey, B.A.; Chaiyen, P. Oxidation mode of pyranose 2-oxidase is controlled by pH (2013), Biochemistry, 52, 1437-1445.
[Wongnate 2011] Wongnate, T.; Sucharitakul, J.; Chaiyen, P. Identification of a catalytic base for sugar oxidation in the pyranose 2-oxidase reaction (2011), ChemBioChem, 12, 2577-2586.
[Wongnate 2013] Wongnate, T.; Chaiyen, P. The substrate oxidation mechanism of pyranose 2-oxidase and other related enzymes in the glucose-methanol-choline superfamily (2013), FEBS J., 280, 3009-3027.
[Decamps 2012] Decamps, K.; Joye, I.; Haltrich, D.; Nicolas, J.; Courtin, C.; Delcour, J. Biochemical characteristics of Trametes multicolor pyranose oxidase and Aspergillus niger glucose oxidase and implications for their functionality in wheat flour dough (2012), Food Chem., 131, 1485-1492.
[Tan 2011] Tan, T.C.; Haltrich, D.; Divne, C. Regioselective control of beta-D-glucose oxidation by pyranose 2-oxidase is intimately coupled to conformational degeneracy (2011), J. Mol. Biol., 409, 588-600.
[Taniguchi 2012] Taniguchi, S.; Chosrowjan, H.; Wongnate, T.; Sucharitakul, J.; Chaiyen, P.; Tanaka, F. Ultrafast fluorescence dynamics of flavin adenine dinucleotide in pyranose 2-oxidases variants and their complexes with acetate: conformational heterogeneity with different dielectric constants (2012), J. Photochem. Photobiol. A, 245, 33-42.
[Hassan 2013] Hassan, N.; Tan, T.C.; Spadiut, O.; Pisanelli, I.; Fusco, L.; Haltrich, D.; Peterbauer, C.K.; Divne, C. Crystal structures of Phanerochaete chrysosporium pyranose 2-oxidase suggest that the N-terminus acts as a propeptide that assists in homotetramer assembly (2013), FEBS Open Bio, 3, 496-504.
[Lugsanangarm 2015] Lugsanangarm, K.; Nueangaudom, A.; Kokpol, S.; Pianwanit, S.; Nunthaboot, N.; Tanaka, F.; Taniguchi, S.; Chosrowjan, H. Heterogeneous subunit structures in the pyranose 2-oxidase homotetramer revealed by theoretical analysis of the rates of photoinduced electron transfer from a tryptophan to the excited flavin (2015), J. Photochem. Photobiol. A, 306, 469-476.
[Halada 2016] Halada, P.; Brugger, D.; Volc, J.; Peterbauer, C.K.; Leitner, C.; Haltrich, D. Oxidation of Phe454 in the gating segment inactivates Trametes multicolor pyranose oxidase during substrate turnover (2016), PLoS ONE, 11, e0148108.
[Brugger 2014] Brugger, D.; Krondorfer, I.; Shelswell, C.; Huber-Dittes, B.; Haltrich, D.; Peterbauer, C.K. Engineering pyranose 2-oxidase for modified oxygen reactivity (2014), PLoS ONE, 9, e109242.
[Tan 2014] Tan, T.C.; Spadiut, O.; Gandini, R.; Haltrich, D.; Divne, C. Structural basis for binding of fluorinated glucose and galactose to Trametes multicolor pyranose 2-oxidase variants with improved galactose conversion (2014), PLoS ONE, 9, e86736.
[Ai 2014] Ai, M.; Wang, F.; Zhang, Y.; Huang, F. Purification of pyranose oxidase from the white rot fungus Irpex lacteus and its cooperation with laccase in lignin degradation (2014), Process Biochem., 49, 2191-2198.
[Mendesa 2016] Mendesa, S.; Banhaa, C.; Madeiraa, J.; Santosa, M.; Mirandaa, V.; Manzanerab, M.; Venturaa, M.R.; van Berkel,W.J.H.; Martinsa, L.O. Characterization of a bacterial pyranose 2-oxidase from Arthrobactersiccitolerans (2016), J. Mol. Catal. B, 133, s34-S43.
[Olsson 1991] Olsson, L.; Mandenius, C.F.; Kubatova, E.; Volc, J. Immobilization of pyranose oxidase (Phanerochaete chrysosporium) characterization of the enzymic properties (1991), Enzyme Microb. Technol., 13, 755-759 .
[Li 2018] Li, M.; Deng, H.; Ma, R.; Luo, H.; Yao, B.; Su, X. Biochemical and mutational analyses of a Trametes pyranose oxidase and comparison of its mutants in breadmaking (2018), AMB Express, 8, 38 .
[Abrera 2020] Abrera, A.; Chang, H.; Kracher, D.; Ludwig, R.; Haltrich, D. Characterization of pyranose oxidase variants for bioelectrocatalytic applications (2020), Biochim. Biophys. Acta, 1868, 140335 .